EC 3.7.1.3: kynureninase

Reaction catalysed:
- L-kynurenine + H2O = anthranilate + L-alanine + H(+)
Other names: L-kynurenine hydrolase
Comments:
- Also acts on 3'-hydroxykynurenine and some other (3-arylcarbonyl)-alanines.
Class: Hydrolases (EC 3.-.-.-) > Acting on carbon-carbon bonds (EC 3.7.-.-) > In ketonic substances (EC 3.7.1.-)
Rhea reactions: L-kynurenine + H2O = anthranilate + L-alanine + H(+) (RHEA:16813); 3-hydroxy-L-kynurenine + H2O = 3-hydroxyanthranilate + L-alanine + H(+) (RHEA:25143)
Cofactors recorded on its proteins: pyridoxal 5'-phosphate (83)
Pathways recorded on its proteins:
- Amino-acid degradation; L-kynurenine degradation; L-alanine and anthranilate from L-kynurenine (83)
- Cofactor biosynthesis; NAD(+) biosynthesis; quinolinate from L-kynurenine (83)

Swiss-Prot proteins (83 in 72 organisms):
- Aspergillus clavatus (strain ATCC 1007 / CBS 513.65 / DSM 816 / NCTC 3887 / NRRL 1 / QM 1276 / 107): bna5-1 (A1C688), bna5-2 (A1CHT0)
- Aspergillus fischeri (strain ATCC 1020 / DSM 3700 / CBS 544.65 / FGSC A1164 / JCM 1740 / NRRL 181 / WB 181) (Neosartorya fischeri): bna5-1 (A1DGW4), bna5-2 (A1CWY1)
- Aspergillus fumigatus (strain ATCC MYA-4609 / CBS 101355 / FGSC A1100 / Af293) (Neosartorya fumigata): bna5-1 (Q4X1D4), bna5-2 (Q4WPN0)
- Aspergillus fumigatus (strain CBS 144.89 / FGSC A1163 / CEA10) (Neosartorya fumigata): bna5-1 (B0XS72), bna5-2 (B0Y6H2)
- Aspergillus nidulans (strain FGSC A4 / ATCC 38163 / CBS 112.46 / NRRL 194 / M139) (Emericella nidulans): bna5-1 (Q5B0H8), bna5-2 (Q5BC73)
- Aspergillus niger (strain ATCC MYA-4892 / CBS 513.88 / FGSC A1513): bna5-1 (A2R7T0), bna5-2 (A2QJI5)
- Aspergillus oryzae (strain ATCC 42149 / RIB 40) (Yellow koji mold): bna5-1 (Q2U038), bna5-2 (Q2UJE8)
- Aspergillus terreus (strain NIH 2624 / FGSC A1156): bna5-1 (Q0CPB0), bna5-2 (Q0CZX6)
- Bacillus anthracis: kynU (Q81PP8)
- Bacillus cereus (strain ATCC 10987 / NRS 248): kynU (Q736W3)
- Bacillus cereus (strain ATCC 14579 / DSM 31 / CCUG 7414 / JCM 2152 / NBRC 15305 / NCIMB 9373 / NCTC 2599 / NRRL B-3711): kynU (Q81CK0)
- Bacillus cereus (strain ZK / E33L): kynU (Q63AJ0)
- Bacillus cytotoxicus (strain DSM 22905 / CIP 110041 / 391-98 / NVH 391-98): kynU (A7GPY3)
- Bacillus mycoides (strain KBAB4) (Bacillus weihenstephanensis): kynU (A9VHP9)
- Bacillus thuringiensis (strain Al Hakam): kynU (A0REX2)
- Bacillus thuringiensis subsp. konkukian (strain 97-27): kynU (Q6HHX7)
- Botrytis cinerea (strain B05.10) (Noble rot fungus) (Botryotinia fuckeliana): bna5 (A6RSP5)
- Burkholderia mallei (strain ATCC 23344): kynU (Q62M98)
- Burkholderia mallei (strain NCTC 10229): kynU (A2S925)
- Burkholderia mallei (strain NCTC 10247): kynU (A3MHE2)
- Burkholderia mallei (strain SAVP1): kynU (A1V194)
- Burkholderia pseudomallei (strain 1106a): kynU (A3NS56)
- Burkholderia pseudomallei (strain 1710b): kynU (Q3JVD7)
- Burkholderia pseudomallei (strain 668): kynU (A3N6H3)
- Burkholderia pseudomallei (strain K96243): kynU (Q63WP4)
- Caenorhabditis briggsae: kynu-1 (A8XKT0)
- Caenorhabditis elegans: kynu-1 (Q18026)
- Candida albicans (strain SC5314 / ATCC MYA-2876) (Yeast): BNA5 (Q59QC4)
- Chaetomium globosum (strain ATCC 6205 / CBS 148.51 / DSM 1962 / NBRC 6347 / NRRL 1970) (Soil fungus): BNA5-1 (Q2H9P7), BNA5-2 (Q2H7G2)
- Christiangramia forsetii (strain DSM 17595 / CGMCC 1.15422 / KT0803) (Gramella forsetii): kynU (A0M4Y1)
- Coccidioides immitis (strain RS) (Valley fever fungus): BNA5 (Q1DZA6)
- Cryptococcus deneoformans (strain B-3501A) (Cryptococcus neoformans var. neoformans serotype D): BNA5 (P0CO53)
- Cryptococcus deneoformans (strain JEC21 / ATCC MYA-565) (Cryptococcus neoformans var. neoformans serotype D): BNA5 (P0CO52)
- Debaryomyces hansenii (strain ATCC 36239 / CBS 767 / BCRC 21394 / JCM 1990 / NBRC 0083 / IGC 2968) (Yeast) (Torulaspora hansenii): BNA5 (Q6BI19)
- Deinococcus radiodurans (strain ATCC 13939 / DSM 20539 / JCM 16871 / CCUG 27074 / LMG 4051 / NBRC 15346 / NCIMB 9279 / VKM B-1422 / R1): kynU (Q9RYH5)
- Dictyostelium discoideum (Social amoeba): kynu (Q54Q04)
- Eremothecium gossypii (strain ATCC 10895 / CBS 109.51 / FGSC 9923 / NRRL Y-1056) (Yeast) (Ashbya gossypii): BNA5 (Q750P5)
- Exiguobacterium artemiae (strain DSM 17290 / CCUG 55495 / CIP 109462 / JCM 13490 / 255-15) (Exiguobacterium sibiricum): kynU (B1YHD6)
- Flavobacterium johnsoniae (strain ATCC 17061 / DSM 2064 / JCM 8514 / BCRC 14874 / CCUG 350202 / NBRC 14942 / NCIMB 11054 / UW101) (Cytophaga johnsonae): kynU (A5FMM4)
- Flavobacterium psychrophilum (strain ATCC 49511 / DSM 21280 / CIP 103535 / JIP02/86): kynU (A6H1P7)
- Geobacillus thermodenitrificans (strain NG80-2): kynU (A4IT57)
- Homo sapiens (Human): KYNU (Q16719)
- Koribacter versatilis (strain Ellin345): kynU (Q1ITW5)
- Lodderomyces elongisporus (strain ATCC 11503 / CBS 2605 / JCM 1781 / NBRC 1676 / NRRL YB-4239) (Yeast) (Saccharomyces elongisporus): BNA5 (A5DTF4)
- Meyerozyma guilliermondii (strain ATCC 6260 / CBS 566 / DSM 6381 / JCM 1539 / NBRC 10279 / NRRL Y-324) (Yeast) (Candida guilliermondii): BNA5 (A5DM91)
- Monosiga brevicollis (Choanoflagellate): kynu (A9V3C0)
- Mus musculus (Mouse): Kynu (Q9CXF0)
- Myxococcus xanthus (strain DK1622): kynU (Q1DDU5)
- Nematostella vectensis (Starlet sea anemone): kynu (A7SCH8)
- Neurospora crassa (strain ATCC 24698 / 74-OR23-1A / CBS 708.71 / DSM 1257 / FGSC 987): kyn-1 (Q7S332), kyn-2 (Q7RXY2)
- Parastagonospora nodorum (strain SN15 / ATCC MYA-4574 / FGSC 10173) (Glume blotch fungus) (Phaeosphaeria nodorum): BNA5-1 (Q0UIN2), BNA5-2 (Q0UZK0)
- Pseudomonas fluorescens: kynU (P83788)
- Pyricularia oryzae (strain 70-15 / ATCC MYA-4617 / FGSC 8958) (Rice blast fungus) (Magnaporthe oryzae): BNA5 (A4UBV5)
- Rattus norvegicus (Rat): Kynu (P70712)
- Saccharomyces cerevisiae (strain ATCC 204508 / S288c) (Baker's yeast): BNA5 (Q05979)
- Salinispora tropica (strain ATCC BAA-916 / DSM 44818 / JCM 13857 / NBRC 105044 / CNB-440): kynU (A4XAL2)
- Scheffersomyces stipitis (strain ATCC 58785 / CBS 6054 / NBRC 10063 / NRRL Y-11545) (Yeast) (Pichia stipitis): BNA5 (A3LQD7)
- Schistosoma japonicum (Blood fluke): SJCHGC00887 (Q5DGJ1)
- Sclerotinia sclerotiorum (strain ATCC 18683 / 1980 / Ss-1) (White mold) (Whetzelinia sclerotiorum): bna5 (A7ESB8)
- Shewanella woodyi (strain ATCC 51908 / MS32): kynU (B1KJM4)
- Shouchella clausii (strain KSM-K16) (Alkalihalobacillus clausii): kynU (Q5WKB5)
- Stenotrophomonas maltophilia (strain K279a): kynU (B2FL97)
- Vanderwaltozyma polyspora (strain ATCC 22028 / DSM 70294 / BCRC 21397 / CBS 2163 / NBRC 10782 / NRRL Y-8283 / UCD 57-17) (Kluyveromyces polysporus): BNA5 (A7TR79)
- Xanthomonas campestris pv. campestris (strain 8004): kynU (Q4UT93)
- Xanthomonas campestris pv. campestris (strain ATCC 33913 / DSM 3586 / NCPPB 528 / LMG 568 / P 25): kynU (Q8PAD2)
- Xanthomonas campestris pv. campestris (strain B100): kynU (B0RUZ9)
- Xanthomonas citri pv. citri (strain 306): kynU (Q8PM33)
- Xanthomonas euvesicatoria pv. vesicatoria (strain 85-10) (Xanthomonas campestris pv. vesicatoria): kynU (Q3BV40)
- Xanthomonas oryzae pv. oryzae (strain KACC10331 / KXO85): kynU (Q5H039)
- Xanthomonas oryzae pv. oryzae (strain MAFF 311018): kynU (Q2P317)
- Xanthomonas oryzae pv. oryzae (strain PXO99A): kynU (B2SIT8)
- Yarrowia lipolytica (strain CLIB 122 / E 150) (Yeast) (Candida lipolytica): BNA5 (Q6CDM0)
